Docosahexaenoic Acids
Daphnia magna, Comparative Toxicogenomics Database, MeSH D004281

Docosahexaenoic Acids results in increased expression of mRNA:
- CDASE, HR96 (PMID 28542405)

Docosahexaenoic Acids results in decreased expression of mRNA:
- MAG, NPC1B (PMID 28542405)

Effects on cell and tissue processes:
- Docosahexaenoic Acids results in increased multicellular organism reproduction (PMID 28542405)
- Docosahexaenoic Acids affects phosphatidylcholine metabolic process, in Tissues (PMID 28542405)
- [Docosahexaenoic Acids affects phosphatidylcholine metabolic process] which results in decreased abundance of Phosphatidylcholines, in Tissues (PMID 28542405)
- Docosahexaenoic Acids affects phosphatidylethanolamine metabolic process, in Tissues (PMID 28542405)
- [Docosahexaenoic Acids affects phosphatidylethanolamine metabolic process] which results in increased abundance of Phosphatidylethanolamines, in Tissues (PMID 28542405)
- Docosahexaenoic Acids affects sphingomyelin metabolic process, in Tissues (PMID 28542405)
- [Docosahexaenoic Acids affects sphingomyelin metabolic process] which results in increased abundance of Sphingomyelins, in Tissues (PMID 28542405)
